Organism: Homo sapiens

Steps, following the curated links (steps without a link are placed after those that make their inputs):

Step 1. GNE hydrolyzes and epimerises UDP-GlcNAc to ManNAc and UDP
UDP-N-acetylglucosamine 2-epimerase, N-acetylmannosamine kinase (GNE) is a bifunctional enzyme in the cytosol that is involved in the first two critical, rate-limiting steps of sialic acid (Neu5Ac, N-acetylneuraminic acid) biosynthesis, a main constituent of glycoconjugates. Because Neu5Ac is found at terminal positions of glycoconjugates, this molecule is involved in most cell-cell or cell-extracellular matrix interactions, serving as recognition sites. Thus, Neu5Ac plays critical roles in health and disease. In the first reaction, GNE hydrolyses and epimerises UDP-N-acetylglucosamine (UDP-GlcNAc) to N-acetylmannosamine (ManNAc) (Lucka et al. 1999, Keppler et al. 1999).
There are various disorders associated with defects in the GNE gene. Defects in GNE can cause sialuria (MIM:269921), an inborn error of metabolism characterised by cytoplasmic accumulation and increased urinary excretion of Neu5Ac (Seppala et al. 1999). Mutations causing sialuria are R266W, R266Q and R263L (Seppala et al. 1999). Defects in GNE can also cause hereditary inclusion body myopathy (IBM2; MIM:600737), an autosomal recessive neuromuscular disorder characterised by adult-onset, progressive distal and proximal muscle weakness and wastage. Muscle pathology shows rimmed vacuoles and filamentous inclusions (Eisenberg et al. 2001). The common M712T mutation can cause IBM2, as well as heterozygosity with the mutation M171V (Eisenberg et al. 2001, Argov et al. 2003, Broccolini et al. 2002). Defects in GNE can also cause Nonaka myopathy (NM; MIM:605820), an early adulthood-onset muscular disorder characterised by weakness and wastage of the lower limbs and rimmed vacuoles (Nonaka et al. 1981, Eisenberg et al. 2001). Mutations causing NK include the common V572L, either homozygous or heterozygous with C303V (Tomimitsu et al. 2002, Kayashima et al. 2002) and the heterozygous M712T with A631V indicated that NK and IBM2 are allelic, if not identical, disorders (Tomimitsu et al. 2004).
UDP-GlcNAc + H2O → ManNAc + H+ + UDP
Compartment: cytosol
Catalyst: 6xGNE, UDP-N-acetylglucosamine 2-epimerase activity (EC 5.1.3.14)
Where:
  UDP-GlcNAc = UDP-N-acetyl-alpha-D-glucosamine(2-)
  ManNAc = aldehydo-N-acetyl-D-mannosamine
  6xGNE = complex of 6 GNE
Evidence (PubMed): 10334995, 11528398, 12743242, 10330343, 10431835, 12473780, 15136692, 12177386, 11916006, 7252518
Followed by: step 2

Step 2. GNE phosphorylates ManNAc to ManNAc-6-P
UDP N acetylglucosamine 2 epimerase, N acetylmannosamine kinase (GNE) is a bifunctional enzyme in the cytosol that is involved in the first two critical, rate limiting steps of sialic acid (Neu5Ac, N acetylneuraminic acid) biosynthesis. In the second reaction, GNE phosphorylates N-acetylmannosamine (ManNAc) to ManNAc-6-P. There are various disorders associated with defects in the GNE gene. Defects in GNE can cause sialuria (MIM:269921), an inborn error of metabolism characterised by cytoplasmic accumulation and increased urinary excretion of Neu5Ac (Seppala et al. 1999). Mutations causing sialuria are R266W, R266Q and R263L (Seppala et al. 1999). Defects in GNE can also cause hereditary inclusion body myopathy (IBM2; MIM:600737), an autosomal recessive neuromuscular disorder characterised by adult-onset, progressive distal and proximal muscle weakness and wastage. Muscle pathology shows rimmed vacuoles and filamentous inclusions (Eisenberg et al. 2001). The common M712T mutation can cause IBM2, as well as heterozygosity with the mutation M171V (Eisenberg et al. 2001, Argov et al. 2003, Broccolini et al. 2002). Defects in GNE can also cause Nonaka myopathy (NM; MIM:605820), an early adulthood-onset muscular disorder characterised by weakness and wastage of the lower limbs and rimmed vacuoles (Nonaka et al. 1981, Eisenberg et al. 2001). Mutations causing NK include the common V572L, either homozygous or heterozygous with C303V (Tomimitsu et al. 2002, Kayashima et al. 2002) and the heterozygous M712T with A631V indicated that NK and IBM2 are allelic, if not identical, disorders (Tomimitsu et al. 2004).
ManNAc + ATP → ManNAc-6-P + ADP + H+
Compartment: cytosol
Catalyst: 6xGNE, N-acylmannosamine kinase activity (EC 2.7.1.60)
Where:
  ManNAc-6-P = N-acetyl-D-mannosamine 6-phosphate(2-)
Evidence (PubMed): 10334995, 11528398, 12743242, 10330343, 10431835, 12177386, 15136692, 12473780, 11916006, 7252518
Followed by: step 3

Step 3. NANS converts ManNAc-6-P to Neu5Ac-9-P
Sialic acid synthase (NANS, SAS) can convert N-acetylmannosamine 6-phosphate (ManNAc-6-P) to N-acetylneuraminate 9-phosphate (Neu5Ac-9-P) (Lawrence et al. 2000). NANS shows lower activity towards ManNAc and can convert it to Neu5Ac (not shown here, Lawrence et al. 2000).
ManNAc-6-P + PEP + H2O → Neu5Ac-9-P + Pi
Compartment: cytosol
Catalyst: NANS, N-acylneuraminate-9-phosphate synthase activity (EC 2.5.1.57)
Where:
  PEP = phosphonatoenolpyruvate
  Neu5Ac-9-P = N-acetylneuraminate 9-phosphate(3-)
Evidence (PubMed): 10749855
Followed by: step 4

Step 4. NANP dephosphorylates Neu5Ac-9-P to Neu5Ac
N-acylneuraminate 9-phosphatase (NANP) dephosphorylates N-acetylneuraminate -9-phosphate (Neu5Ac-9-P) to produce N-acetylneuraminate (Neu5Ac). NANP requires Mg2+ as a cofactor (Maliekal et al. 2006).
Neu5Ac-9-P + H2O → Pi + SA
Compartment: cytosol
Catalyst: NANP:Mg2+, N-acylneuraminate-9-phosphatase activity (EC 3.1.3.29)
Where:
  SA = N-acetylneuraminate
  NANP:Mg2+ = complex of Mg2+, NANP
Evidence (PubMed): 16237198
Followed by: step 7

Step 5. NEU1 hydrolyses Neu5Ac from glycoconjugates
Sialidases 1-4 (NEU1-4, neuraminidases, receptor-destroying enzymes, RDEs) hydrolyse sialic acids (N-acetylneuraminic acid, Neu5Ac) to produce asialo compounds, a step in the degradation process of glycoproteins and gangliosides and are expressed in a variety of cellular locations. NEU4 is an extrinsic membrane protein associated with lysosomes, mitochondria and endoplasmic reticulum. It has broad sialidase activity against glycoconjugates with alpha2,3-, alpha2,6- or alpha2,8-linkages (Bigi et al. 2010, Monti et al. 2004, Seyrantepe et al. 2004). NEU1 (lysosomal sialidase) hydrolyses Neu5Ac from glycoconjugates with alpha2,3-, alpha2,6- or alpha2,8-linked terminal sialated residues in the lysosomal lumen. NEU1 is active in a multienzyme complex comprising cathepsin A protective protein (CTSA) and beta-galactosidase (Bonten et al. 1996, Rudenko et al. 1995). Defects in NEU1 cause Sialidosis (MIM:256550), a lysosomal storage disorder manifesting as type I (late-onset) or type II (earlier-onset) (Bonten et al. 1996). CTSA is thought to exert a protective function necessary for stability and activity of these enzymes (Galjart et al. 1988). Defects in CTSA are the cause of galactosialidosis (GSL; MIM:256540) (Zhou et al. 1991).
glycoconjugates + H2O → SA + Gal-R,GalNAc-R,Neu5Ac-R
Compartment: lysosomal lumen
Catalyst: NEU1:GLB1:CTSA dimer, exo-alpha-sialidase activity (active unit: NEU1) (EC 3.2.1.18)
Where:
  glycoconjugates = any of Neu5Ac-2,3-Gal-R, Neu5Ac-2,6-Gal-R, Neu5Ac-2,6-GalNAc-R, Neu5Ac-2,8-Neu5Ac-R
  Neu5Ac-2,3-Gal-R = alpha-N-acetylneuraminyl-(2->3)-D-galactosyl group
  Neu5Ac-2,6-Gal-R = alpha-N-acetylneuraminyl-(2->6)-D-galactosyl group
  Neu5Ac-2,6-GalNAc-R = alpha-N-acetylneuraminyl-(2->6)-N-acetyl-alpha-D-galactosaminyl group
  Neu5Ac-2,8-Neu5Ac-R = alpha-N-acetylneuraminyl-(2->8)-alpha-N-acetylneuraminyl group
  Gal-R,GalNAc-R,Neu5Ac-R = any of Gal-R, GalNAc-R, Neu5Ac-R
  Gal-R = alpha-D-galactosyl group
  GalNAc-R = N-acetyl-D-galactosaminyl group
  Neu5Ac-R = N-acetylneuraminyl group
  NEU1:GLB1:CTSA dimer = complex of NEU1, CTSA dimer, GLB1
  CTSA dimer = complex of CTSA(327-480), CTSA(29-326)
Evidence (PubMed): 19797320, 14962670, 1756715, 8985184, 8591035, 3136930, 15213228
Followed by: step 6
Leads on, in another pathway, to: GM1 localizes to endosome membrane

Step 6. Proton-coupled sialic acid co-transport
SLC17A5 encodes a lysosomal sialic acid transporter, Sialin (AST, membrane glycoprotein HP59) (Verheijen et al. 1999, Fu et al. 2001). SLC17A5 exports sialic acid (N-acetylneuraminic acid, Neu5Ac) which is derived from the degradation of glycoconjugates. This export is dependent on the proton electrochemical gradient across the lysosomal membrane. SLC17A5 is present in the pathological tumor vasculature of the lung, breast, colon, and ovary, but not in the normal vasculature, suggesting that the protein may be critical to pathological angiogenesis. Sialin is not expressed in a variety of normal tissues, but is significantly expressed in human fetal lung. Defects in SLC17A5 cause Salla disease (SD) and infantile sialic acid storage disorder (ISSD aka N-acetylneuraminic acid storage disease, NSD). These belong to the sialic acid storage disease (SASD) group and are autosomal recessive neurodegenerative disorders characterised by hypotonia, cerebellar ataxia and mental retardation in very young infants (Verheijen et al. 1999, Aula et al. 2000).
H+ [lysosomal lumen] + SA [lysosomal lumen] → H+ [cytosol] + SA [cytosol]
Catalyst: SLC17A5 [lysosomal membrane], sialic acid:proton symporter activity
Evidence (PubMed): 10581036, 11751519, 10947946
Followed by: step 21, step 7

Step 7. Cytosolic Neu5Ac translocates to nucleus
N-acetylneuraminate (Neu5Ac) translocates to the nucleus through nuclear pores to be converted to CMP-Neu5Ac. The mechanism of translocation is unknown (Li & Chen 2012).
SA [cytosol] → SA [nucleoplasm]
Evidence (PubMed): 22526796
Followed by: step 8

Step 8. CMAS transfers CMP from CTP to Neu5Ac, forming CMP-Neu5Ac
Cytidine Monophosphate N-Acetylneuraminic Acid Synthetase1 (CMAS) transfers cytidine 5-monophosphate from a CTP donor to N-acetylneuraminate (Neu5Ac) to form CMP-Neu5Ac. CMAS is ubiquitously expressed and localizes to the nucleus in mammalian cells. The active form of the enzyme is a homotetramer (a dimer of dimers) (Lawrence et al. 2001, Huizing 2005). CMP-Neu5Ac is the donor substrate for sialyltransferases.
CTP + SA → PPi + CMP-Neu5Ac
Compartment: nucleoplasm
Catalyst: CMAS tetramer, N-acylneuraminate cytidylyltransferase activity (EC 2.7.7.43)
Where:
  CMP-Neu5Ac = CMP-N-acetyl-beta-neuraminate(2-)
  CMAS tetramer = complex of 4 CMAS
Evidence (PubMed): 11602804
Followed by: step 9

Step 9. Nuclear CMP-Neu5Ac translocates to cytosol
Once CMP-N-acetylneuraminate (CMP-Neu5Ac) is formed, it is presumed to leave the nucleus through nuclear pores to be further modified or used in conjugation reactions in the Golgi apparatus (Li & Chen 2012).
CMP-Neu5Ac [nucleoplasm] → CMP-Neu5Ac [cytosol]
Evidence (PubMed): 22526796
Followed by: step 10

Step 10. SLC35A1 exchanges CMP-Neu5Ac for CMP
The human gene SLC35A1 encodes the CMP-sialic acid transporter which mediates the antiport of CMP-sialic acid (CMP-Neu5Ac) into the Golgi lumen in exchange for CMP (Ishida et al. 1996). Defects in SLC35A1 are the cause of congenital disorder of glycosylation type 2F (CDG2F; MIM:603585). CDGs are a family of severe inherited diseases caused by a defect in protein N-glycosylation (Martinez-Duncker et al. 2005).
CMP-Neu5Ac [cytosol] + CMP [Golgi lumen] → CMP-Neu5Ac [Golgi lumen] + CMP [cytosol]
Catalyst: SLC35A1 [Golgi membrane], CMP-N-acetylneuraminate transmembrane transporter activity
Where:
  CMP = cytidine 5'-monophosphate(2-)
Evidence (PubMed): 15576474, 9010752
Followed by: step 13, step 12, step 11, step 14
Leads on, in another pathway, to: ST3GAL5 transfers NeuNAc to ceramides

Step 11. ST3GAL1-6 transfer Neu5Ac to terminal Gal (alpha-2,3 link)
The alpha-2,3-sialyltransferases 1-6 (ST3GAL1-6) are able to transfer a sialic acid (Neu5Ac) moiety to the terminal galactosyl (Gal-R) residue of O-glycosylated proteins and some gangliosides. Neu5Ac is added to Gal-R via an alpha-2,3 linkage (Shang et al. 1999, Kim et al. 1996, Kitagawa & Paulson 1993, Basu et al. 1993, Ishii et al. 1998, Okajima et al. 1999). Once sialylated, glycoconjugates translocate to the plasma membrane by an unknown mechanism. For simplicity, Gal is shown in a generic form where R represents other sugars O-linked to proteins which can result in a large variability in glycoconjugate structures.
CMP-Neu5Ac + Gal-R → Neu5Ac-2,3-Gal-R + CMP
Compartment: Golgi lumen
Catalyst: ST3GAL1-6 [Golgi membrane], beta-galactoside (CMP) alpha-2,3-sialyltransferase activity (EC 2.4.3.4)
Where:
  ST3GAL1-6 = any of ST3GAL1, ST3GAL2, ST3GAL3, ST3GAL4, ST3GAL5, ST3GAL6
Evidence (PubMed): 8611500, 8333853, 10504389, 10206952, 8920913, 9822625
Followed by: step 15

Step 12. ST8SIA1-6 transfer Neu5Ac to terminal Neu5Ac residues
The alpha-2,8-sialyltransferases 1-6 (ST8SIA1-6) are involved in the production of gangliosides, glycoproteins and glycolipids. They transfer N-acetylneuraminate (Neu5Ac) to terminal Neu5Ac-yl groups of these glycoconjugates (Nakayama et al. 1996, Scheidegger et al. 1995, Lee et al. 1998, Angata et al. 2001, Kim et al. 1997). Once sialylated, glycoconjugates translocate to the plasma membrane by an unknown mechanism. For simplicity, Neu5Ac-R is shown in a generic form where R represents other sugars O-linked to proteins which can result in a large variability in glycoconjugate structures.
CMP-Neu5Ac + Neu5Ac-R → CMP + Neu5Ac-2,8-Neu5Ac-R
Compartment: Golgi lumen
Catalyst: ST8SIA1-6 [Golgi membrane], alpha-N-acetylneuraminate alpha-2,8-sialyltransferase activity (EC 2.4.3.8)
Where:
  ST8SIA1-6 = any of ST8SIA1, ST8SIA2, ST8SIA3, ST8SIA4, ST8SIA5, ST8SIA6
Evidence (PubMed): 7559389, 9826427, 9199191, 8631981, 11279095
Followed by: step 15

Step 13. ST6GALNAC1-6 transfer Neu5Ac to terminal GalNAc (alpha-2,6 link)
The alpha-2,6-sialyltransferases 1-6 (ST6GALNAC1-6) are able to transfer a sialic acid (Neu5Ac) moiety to the terminal N-acetylgalactosaminyl (GalNAc-R) residue of O-glycosylated proteins, glycoproteins and some gangliosides. Neu5Ac is added to GalNAc-R via an alpha-2,6 linkage (Ikehara et al. 1999, Samyn-Petit et al, 2000, Harduin-Lepers et al. 2000, Tsuchida et al. 2003, Senda et al. 2007). Once sialylated, glycoconjugates translocate to the plasma membrane by an unknown mechanism. For simplicity, GalNAc-R is shown in a generic form where R represents other sugars O-linked to proteins which can result in a large variability in glycoconjugate structures.
CMP-Neu5Ac + GalNAc-R → Neu5Ac-2,6-GalNAc-R + CMP
Compartment: Golgi lumen
Catalyst: ST6GALNAC1-6 [Golgi membrane], alpha-N-acetylgalactosaminide alpha-2,6-sialyltransferase activity (EC 2.4.3.3)
Where:
  ST6GALNAC1-6 = any of ST6GALNAC1, ST6GALNAC2, ST6GALNAC3, ST6GALNAC4, ST6GALNAC5, ST6GALNAC6
Evidence (PubMed): 17123352, 11062056, 10742600, 10536037, 12668675
Followed by: step 15

Step 14. ST6GAL1,2 transfer Neu5Ac to terminal Gal (alpha-2,6 link)
The beta-galactoside alpha-2,6-sialyltransferases 1 and 2 (ST6GAL1,2) are able to transfer a sialic acid (Neu5Ac) moiety to the terminal galactosyl (Gal-R) residue of O-glycosylated proteins and some gangliosides. Neu5Ac is added to Gal-R via an alpha-2,6 linkage (Wu et al. 2011, Takashima et al. 2002, Krzewinski-Recchi et al. 2003). Once sialylated, glycoconjugates translocate to the plasma membrane by an unknown mechanism. For simplicity, Gal is shown in a generic form where R represents other sugars O-linked to proteins. Highest activity is observed toward oligosaccharides that have the Gal-beta-1,4-GlcNAc sequence at the non-reducing end of their carbohydrate groups.
CMP-Neu5Ac + Gal-R → Neu5Ac-2,6-Gal-R + CMP
Compartment: Golgi lumen
Catalyst: ST6GAL1,2 [Golgi membrane], beta-galactoside alpha-2,6-sialyltransferase activity (EC 2.4.3.1)
Where:
  ST6GAL1,2 = any of ST6GAL1, ST6GAL2
Evidence (PubMed): 21081508, 12235148, 12603328
Followed by: step 15

Step 15. Golgi lumen glycoconjugates translocate to the plasma membrane
Once glycoconjugates are sialylated, they translocate to the plasma membrane to carry out their various functions. The mechanism of translocation is unknown (Li & Chen 2012).
glycoconjugates [Golgi lumen] → glycoconjugates [plasma membrane]
Evidence (PubMed): 22526796
Followed by: step 16, step 17

Step 16. NEU3 hydrolyzes Neu5Ac from glycoconjugates
Sialidases 1-4 (NEU1-4, neuraminidases, receptor-destroying enzymes, RDEs) hydrolyze sialic acids (N-acetylneuraminic acid, Neu5Ac) to produce asialo compounds, a step in the degradation process of glycoproteins and gangliosides and are expressed in a variety of cellular locations. NEU3 localizes to the plasma membrane and hydrolyses Neu5Ac especially from gangliosides with alpha2,3- or alpha2,8-linkages present in the lipid bilayer (Wada et al. 1999, Monti et al. 2000). By regulating the composition of the lipid bilayer, NEU3 has been identified as an important regulator of trans-membrane signaling (Miyagi et al. 2008).
NEU3 substrates [plasma membrane] + H2O [cytosol] → Gal-R, Neu5Ac-R [plasma membrane] + SA [cytosol]
Catalyst: NEU3 [plasma membrane], exo-alpha-sialidase activity (EC 3.2.1.18)
Where:
  NEU3 substrates = any of Neu5Ac-2,3-Gal-R, Neu5Ac-2,8-Neu5Ac-R, Sialylated gangliosides
  Sialylated gangliosides = any of GD1a, GD1b, GP1c, GQ1b, GT1a, GT1b
  GD1a = alpha-N-acetylneuraminosyl-(2->3)-beta-D-galactosyl-(1->3)-N-acetyl-beta-D-galactosaminyl-(1->4)-[alpha-N-acetylneuraminosyl-(2->3)]-beta-D-galactosyl-(1->4)-beta-D-glucosyl-(1<->1')-ceramide(2-)
  GD1b = beta-Gal-(1->3)-beta-GalNAc-(1->4)-[alpha-Neu5Ac-(2->8)-alpha-Neu5Ac-(2->3)]-beta-Gal-(1->4)-beta-Glc-(1<->1')-Cer(2-)
  GP1c = alpha-Neu5Ac-(2->8)-alpha-Neu5Ac-(2->3)-beta-Gal-(1->3)-beta-GalNAc-(1->4)-[alpha-Neu5Ac-(2->8)-alpha-Neu5Ac-(2->8)-alpha-Neu5Ac-(2->3)]-beta-Gal-(1->4)-beta-Glc-(1<->1')-Cer(5-)
  GQ1b = alpha-Neu5Ac-(2->8)-alpha-Neu5Ac-(2->3)-beta-Gal-(1->3)-beta-GalNAc-(1->4)-[alpha-Neu5Ac-(2->8)-alpha-Neu5Ac-(2->3)]-beta-Gal-(1->4)-beta-Glc-(1<->1')-Cer(d18:1)(4-)
  GT1a = alpha-Neu5Ac-(2->8)-alpha-Neu5Ac-(2->3)-beta-Gal-(1->3)-beta-GalNAc-(1->4)-[alpha-Neu5Ac-(2->3)]-beta-Gal-(1->4)-beta-Glc-(1<->1')-Cer(3-)
  GT1b = alpha-Neu5Ac-(2->3)-beta-Gal-(1->3)-beta-GalNAc-(1->4)-[alpha-Neu5Ac-(2->8)-alpha-Neu5Ac-(2->3)]-beta-Gal-(1->4)-beta-Glc-(1<->1')-Cer(3-)
  Gal-R, Neu5Ac-R = any of Gal-R, Neu5Ac-R, GM1 ganglioside
  GM1 ganglioside = alpha-N-acetylneuraminosyl-(2->3)-[beta-D-galactosyl-(1->3)-N-acetyl-beta-D-galactosaminyl-(1->4)]-beta-D-galactosyl-(1->4)-beta-D-glucosyl-(1<->1')-ceramide(1-)
Evidence (PubMed): 10405317, 10861246, 18632803
Followed by: step 21, step 7
Leads on, in another pathway, to: GM1 localizes to endosome membrane

Step 17. Plasma membrane glycoconjugates translocate to the cytosol
Glycoconjugates have to translocate to the cytosol for degradation by cytosol-specific sialidase 2 (NEU2). The mechanism of translocation is unknown but could simply be by diffusion (Li & Chen 2012).
glycoconjugates [plasma membrane] → glycoconjugates [cytosol]
Evidence (PubMed): 22526796
Followed by: step 19, step 18

Step 18. NEU2 hydrolyzes Neu5Ac from glycoconjugates
Sialidases 1-4 (NEU1-4, neuraminidases, receptor-destroying enzymes, RDEs) hydrolyze sialic acids (N-acetylneuraminic acid, Neu5Ac) to produce asialo compounds, a step in the degradation process of glycoproteins and gangliosides and are expressed in a variety of cellular locations. NEU2 (cytosolic sialidase) hydrolyzes Neu5Ac from glycoconjugates with alpha2,3-, alpha2,6- or alpha2,8-linked terminal sialated residues in the cytosol (Monti et al. 1999, Chavas et al. 2005).
glycoconjugates + H2O → Gal-R,GalNAc-R,Neu5Ac-R + SA
Compartment: cytosol
Catalyst: NEU2, exo-alpha-sialidase activity (EC 3.2.1.18)
Evidence (PubMed): 10191093, 15501818
Followed by: step 21, step 7
Leads on, in another pathway, to: GM1 localizes to endosome membrane

Step 19. Cytosolic glycoconjugates translocate to the lysosome
Glycoconjugates have to translocate to the lysosomal lumen for degradation by lysosomal-specific sialidases 1 and 4 (NEU1,4). The mechanism of translocation is unknown but could simply be by diffusion (Li & Chen 2012).
glycoconjugates [cytosol] → glycoconjugates [lysosomal lumen]
Evidence (PubMed): 22526796

Step 20. NEU4 hydrolyses Neu5Ac from glycoconjugates
Sialidases 1-4 (NEU1-4, neuraminidases, receptor-destroying enzymes, RDEs) hydrolyse sialic acids (N-acetylneuraminic acid, Neu5Ac) to produce asialo compounds, a step in the degradation process of glycoproteins and gangliosides and are expressed in a variety of cellular locations. NEU4 is an extrinsic membrane protein associated with lysosomes, mitochondria and endoplasmic reticulum. It has broad sialidase activity against glycoconjugates with alpha2,3-, alpha2,6- or alpha2,8-linkages (Bigi et al. 2010, Monti et al. 2004, Seyrantepe et al. 2004). NEU1 (lysosomal sialidase) hydrolyses Neu5Ac from glycoconjugates with alpha2,3-, alpha2,6- or alpha2,8-linked terminal sialated residues in the lysosomal lumen. NEU1 is active in a multienzyme complex comprising cathepsin A protective protein (CTSA) and beta-galactosidase (Bonten et al. 1996, Rudenko et al. 1995). Defects in NEU1 cause Sialidosis (MIM:256550), a lysosomal storage disorder manifesting as type I (late-onset) or type II (earlier-onset) (Bonten et al. 1996). CTSA is thought to exert a protective function necessary for stability and activity of these enzymes (Galjart et al. 1988). Defects in CTSA are the cause of galactosialidosis (GSL; MIM:256540) (Zhou et al. 1991).
glycoconjugates + H2O → SA + Gal-R,GalNAc-R,Neu5Ac-R
Compartment: lysosomal lumen
Catalyst: NEU4:GLB1:CTSA dimer, exo-alpha-sialidase activity (active unit: NEU4) (EC 3.2.1.18)
Where:
  NEU4:GLB1:CTSA dimer = complex of CTSA dimer, GLB1, NEU4
Evidence (PubMed): 19797320, 14962670, 1756715, 8985184, 8591035, 3136930, 15213228
Leads on, in another pathway, to: GM1 localizes to endosome membrane

Step 21. NPL cleaves Neu5Ac,Neu5Gc to ManNAc,ManNGc and pyruvate
Once in the cytosol, sialic acids are either reutilized or degraded. N-acetylneuraminate lyase (NPL) is a cytosolic, tetrameric enzyme that can cleave the major sialic acids N-acetylneuraminic acid (Neu5Ac) and N-glycolylneuraminic acid (Neu5Gc) to form N-acetylmannosamine (ManNAc) and N-glycolylmannosamine (ManNGc) respectively (Wu et al. 2005). Although humans cannot form Neu5Gc due to a non-functional CMAHP enzyme, Neu5Gc can be ingested by dietary means and must therefore be degraded to avoid accumulation of this immunoreactive sialic acid (Bergfeld et al. 2012).
Neu5Ac, Neu5Gc → ManNAc,ManNGc + Pyruvate
Compartment: cytosol
Catalyst: NPL tetramer, N-acetylneuraminate lyase activity (EC 4.1.3.3)
Where:
  Neu5Ac, Neu5Gc = any of SA, Neu5Gc
  Neu5Gc = N-glycoloylneuraminate
  ManNAc,ManNGc = any of ManNAc, ManNGc
  ManNGc = N-glycolyl-D-mannosamine
  NPL tetramer = complex of 4 NPL
Evidence (PubMed): 22692205, 16147865
Leads on, in another pathway, to: RENBP isomerises ManNAc, ManNGc to GlcNAc, GlcNGc

Participating genes (33): CMAS, CTSA, GLB1, GNE, NANP, NANS, NEU1, NEU2, NEU3, NEU4, NPL, SLC17A5, SLC35A1, ST3GAL1, ST3GAL2, ST3GAL3, ST3GAL4, ST3GAL5, ST3GAL6, ST6GAL1, ST6GAL2, ST6GALNAC1, ST6GALNAC2, ST6GALNAC3, ST6GALNAC4, ST6GALNAC5, ST6GALNAC6, ST8SIA1, ST8SIA2, ST8SIA3, ST8SIA4, ST8SIA5, ST8SIA6

These steps make up the pathway: Sialic acid metabolism
Reactome R-HSA-4085001

Part of: Synthesis of substrates in N-glycan biosythesis

Sialic acids are a family of 9 carbon alpha-keto acids that are usually present in the non reducing terminal of glycoconjuates on the cell surface of eukaryotic cells. These sialylated conjugates play important roles in cell recognition and signaling, neuronal development, cancer metastasis and bacterial or viral infection. More than 50 forms of sialic acid are found in nature, the most abundant being N-acetylneuraminic acid (Neu5Ac, N-acetylneuraminate) (Li & Chen 2012, Wickramasinghe & Medrano 2011). The steps below describe the biosynthesis, transport, utilization and degradation of Neu5Ac in humans.
Evidence (PubMed): 21689720, 22526796